Pathway: L-histidine degradation into L-glutamate
Organism: Streptococcus pyogenes serotype M12 (strain MGAS9429)

Class: Amino-acid degradation

Sub-pathway: N-formimidoyl-L-glutamate from L-histidine
Step 3 of 3: Imidazolonepropionase, gene hutI (MGAS9429_Spy1780), UniProt Q1JJK6, EC 3.5.2.7
  4-imidazolone-5-propanoate + H2O = N-formimidoyl-L-glutamate [RHEA:23660]
  Cofactors: Zn(2+), Fe(3+)
  Location: Cytoplasm
  Evidence for the pathway: by sequence model

Sub-pathway: L-glutamate from N-formimidoyl-L-glutamate (hydrolase route)
Step 1 of 1: Formimidoylglutamase, gene hutG (MGAS9429_Spy1789), UniProt Q1JJJ7, EC 3.5.3.8
  N-formimidoyl-L-glutamate + H2O = formamide + L-glutamate [RHEA:22492]
  Cofactors: Mn(2+)
  Evidence for the pathway: by sequence model
